Left side:
- (1'S,5'S)-averufin: CHEBI:71537; formula C20H16O7, charge 0; SMILES C[C@]12CCC[C@H](O1)c1c(cc3c(c1O)C(=O)c1c(O)cc(O)cc1C3=O)O2
- NADPH [NADPH(4−)]: CHEBI:57783; formula C21H26N7O17P3, charge -4; SMILES NC(=O)C1=CN([C@@H]2O[C@H](COP(=O)([O-])OP(=O)([O-])OC[C@H]3O[C@@H](n4cnc5c(N)ncnc54)[C@H](OP(=O)([O-])[O-])[C@@H]3O)[C@@H](O)[C@H]2O)C=CC1
- O2 [dioxygen]: CHEBI:15379; formula O2, charge 0; SMILES O=O
Right side:
- 1'-hydroxyversicolorone [hydroxyversicolorone(1−)]: CHEBI:77907; formula C20H15O8, charge -1; SMILES CC(=O)CC[C@H]1c2c(cc3c(c2O)C(=O)c2c(O)cc([O-])cc2C3=O)O[C@@H]1O
- NADP(+) [NADP(3−)]: CHEBI:58349; formula C21H25N7O17P3, charge -3; SMILES NC(=O)c1ccc[n+]([C@@H]2O[C@H](COP(=O)([O-])OP(=O)([O-])OC[C@H]3O[C@@H](n4cnc5c(N)ncnc54)[C@H](OP(=O)([O-])[O-])[C@@H]3O)[C@@H](O)[C@H]2O)c1
- H2O [water]: CHEBI:15377; formula H2O, charge 0; SMILES O
Reaction SMILES (left to right): [H][C@]12CCC[C@](C)(OC3=CC4=C(C(=O)C5=C(C=C(O)C=C5O)C4=O)C(O)=C31)O2.NC(=O)C1=CN([C@@H]2O[C@H](COP(=O)([O-])OP(=O)([O-])OC[C@H]3O[C@@H](N4C=NC5=C4N=CN=C5N)[C@H](OP(=O)([O-])[O-])[C@@H]3O)[C@@H](O)[C@H]2O)C=CC1.O=O>>CC(=O)CC[C@H]1C2=C(O)/C3=C(/C=C/2O[C@@H]1O)C(=O)C1=C(C3=O)C(O)=CC([O-])=C1.NC(=O)C1=CC=C[N+]([C@@H]2O[C@H](COP(=O)([O-])OP(=O)([O-])OC[C@H]3O[C@@H](N4C=NC5=C4N=CN=C5N)[C@H](OP(=O)([O-])[O-])[C@@H]3O)[C@@H](O)[C@H]2O)=C1.[H]O[H]
Status: approved, chemically balanced.

Literature: PMID:15933021, PMID:15006741

These participants make up RHEA:26293: (1'S,5'S)-averufin + NADPH + O2 = 1'-hydroxyversicolorone + NADP(+) + H2O
Cross-references: MetaCyc RXN-9486
